Text mining of the figure suggests these Homo sapiens genes: C2, C4A, C4B, LTA, CRP, FH, CD55, CD46, MAVS, CD59, VTN

Caption: (A) Pattern recognition molecules sense the presence of pathogens and altered self. In the classical pathway, C1q (within the C1 complex) recognizes PAMPs (pathogen‐specific proteins, lipopolysaccharide (LPS), lipoteichoic acid (LTA), peptidoglycan) or DAMPs (DNA, phosphatidylserine, oxidized lipids, lysophosphatidylcholine (LPC)) either directly or antibody‐bound. This recognition induces autoactivation of C1r, which subsequently activates C1s. This is followed by cleavage of C4 and C2 by C1s and the subsequent formation of the CP C3 convertase C4b2a. Cleavage of C4 exposes an internal thioester, which causes C4b to become covalently attached to the activator surface, in turn tethering the convertase activity to the activator. In the lectin pathway, patterns of glycans are detected via MBL, CL‐LK, or ficolins leading to activation of MASPs and formation of the same C3 convertase, C4b2a. C3 convertases cleave C3 into C3b, which also becomes covalently attached to the activator surface. Surface‐associated C3b recruits FB, which leads to FB activation and the formation of C3bBb, the AP C3 convertase, which cleaves more C3 and amplifies complement activation. In addition to the surface‐bound C3 convertase, a fluid‐phase convertase can be formed by association of water‐reacted C3, termed C3(H20), to FB thus constantly maintaining a low level of complement activation in solution (tick‐over). Both of the surface‐bound C3 convertases can bind a C3b molecule whereby the C5 convertases are formed. These cleave C5 into C5a and C5b, thus initiating the terminal pathway and leading to formation of the membrane attack complex (MAC). Complement opsonins and PRMs are shown in purple, whereas the proteolytically active complexes are shown in light pink. (B) Complement activation and amplification are attenuated on host surfaces. The healthy cells express membrane‐bound or attract soluble regulators that irreversibly dissociate convertases (DAF, CR1, FH, C4BP) and act as cofactors for FI‐mediated degradation of C3b and C4b (MCP, FH, CR1, C4BP) or prevent MAC assembly (CD59). Soluble regulators also prevent formation of the MAC (clusterin, vitronectin). Recently, it was discovered that complement mediates a potent intracellular immune response to non‐enveloped viruses. Deposition and covalent attachment of C3 onto pathogens in the extracellular environment serve as a marker of cellular invasion because C3 products in the cytosol are detected by an as yet unidentified receptor. This receptor signals through MAVS and induces an antiviral state by triggering the transcription of pro‐inflammatory cytokines. Intracellular complement immunity is independent of professional immune cells and is conserved in mammals.
Paper: Complement activation, regulation, and molecular basis for complement‐related diseases. Goran Bajic, et al. EMBO J. 2015 Nov 12;34(22):2735-2757. PMC4682646, Figure 1
Pathway figure: Complement activation, regulation, and molecular basis for complement‐related diseases
